mmu-miR-3572-3p
Mus musculus, miRTarBase

Content: experimentally tested microRNA to target interactions; genes are those of the organism named

Weak evidence from HITS-CLIP, PMID 19536157 (2):
Pbx1, St8sia1

Weak evidence from HITS-CLIP, PMID 21258322 (6):
Tubb5 Mob3c Sgms1 Ccdc127 Apof Rigi

Weak evidence from HITS-CLIP, PMID 23142080 (10):
Auts2, Drc5, Gmeb1, Hs6st2, Mfap1a, Nanos1, Peg10, Qki, Rgs20, Sstr1

Weak evidence from HITS-CLIP, PMID 23597149 (4):
Arl14epl, Spag7, Saa4, Pdlim5

Weak evidence from HITS-CLIP, PMID 25083871 (13):
- Arid4b (AT-rich interaction domain 4B)
- Cdc14a (CDC14 cell division cycle 14A)
- Cdh2 (cadherin 2)
- Cnr1 (cannabinoid receptor 1)
- Fmn1 (formin 1)
- Hoxd1 (homeobox D1)
- Lrrc4 (leucine rich repeat containing 4)
- Mapk8 (mitogen-activated protein kinase 8)
- Nadsyn1 (NAD synthetase 1)
- Pdxdc1 (pyridoxal-dependent decarboxylase domain containing 1)
- Slc72a1 (solute carrier family 71 member 1)
- Ss18l1 (SS18, nBAF chromatin remodeling complex subunit like 1)
- Tll1 (tolloid-like)
